Organism: Mus musculus
Source: TRRUST v2
Content: regulatory links found by sentence-based text mining and checked by hand

Activated targets (4):
- Gh (growth hormone): PMID 3167985, 8316253, 9207961, 10549301, 22890843
- Ghr (growth hormone receptor): PMID 8370519
- Prl (prolactin): PMID 22634956, 9207961, 10549301, 11874696, 9514159, 15618287
- Tshb (thyroid stimulating hormone, beta subunit): PMID 9207961

Targets, direction not stated (3):
- C1qtnf3 (C1q and tumor necrosis factor related protein 3): PMID 15157741
- Neurod4 (neurogenic differentiation 4): PMID 17015435
- Trh (thyrotropin releasing hormone): PMID 10549301

Transcription factor: Pou1f1 (POU domain, class 1, transcription factor 1)
